TCIRG1 (Homo sapiens): relations recorded in Recon X
The pairs below are inferred automatically from reactions and complexes. Any citations are for those, not for the pair itself.

TCIRG1 catalyses a step that follows the step catalysed by ABTB2 [PMID 1657986, 10224039, 12054464, 12628346]; AQP8 [PMID 10224039, 12628346, 15749715]; CA1 [PMID 120192, 234739, 1554744, 2169869, 3080418, 4994926 and 21 more]; CA12 [PMID 7574487, 10224039, 11101628, 11172051, 11676494, 12628346 and 1 more]; CA13 [PMID 120192, 234739, 1554744, 2169869, 3080418, 4994926 and 21 more]; CA2 [PMID 120192, 234739, 1554744, 2169869, 3080418, 4994926 and 21 more]; CA3 [PMID 120192, 234739, 1554744, 2169869, 3080418, 4994926 and 21 more]; CA4 [PMID 7574487, 10224039, 11101628, 11172051, 11676494, 12628346 and 1 more]; CA7 [PMID 120192, 234739, 1554744, 2169869, 3080418, 4994926 and 21 more]; CA9 [PMID 7574487, 10224039, 11101628, 11172051, 11676494, 12628346 and 1 more]; CAT [PMID 1657986, 10224039, 12054464, 12628346]; ITPA [PMID 10224039, 10727395, 12628346]; NME1 [PMID 10224039, 12628346]; NME1-NME2 [PMID 10224039, 12628346]; NME2 [PMID 10224039, 12628346]; NME3 [PMID 10224039, 12628346]; NME4 [PMID 10224039, 12628346]; NME5 [PMID 10224039, 12628346]; NME6 [PMID 10224039, 12628346]; NME7 [PMID 10224039, 12628346]; NUDT2 [PMID 7767787, 9479504, 10224039, 12628346]; PKLR [PMID 1896471, 2040271, 3126495, 10224039, 11960989, 12628346 and 5 more]; PKM [PMID 1896471, 2040271, 3126495, 10224039, 11960989, 12628346 and 5 more]; SGPL1 [PMID 1459, 8132483, 10224039, 12628346, 14598172, 18406340]; SLC25A19 [PMID 10224039, 11226231, 12628346].
TCIRG1 catalyses a step that follows the step catalysed by SLC25A4 [PMID 2648994, 5840415, 5857365, 9587671, 10224039, 11809823 and 4 more]; SLC5A1 [PMID 2490366, 8063771, 10224039, 11024018, 11034615, 12628346 and 1 more]; TMEM54 [PMID 10224039, 12628346].
TCIRG1 catalyses a step that precedes the step catalysed by AK1 [PMID 40615, 10224039, 11912132, 12628346, 17662945]; AK5 [PMID 9434148, 10224039, 12628346]; AK7 [PMID 10224039, 12628346]; GUK1 [PMID 177353, 211390, 6248551, 8663313, 10224039, 12628346 and 1 more]; MTAP [PMID 2543672, 3091600, 6785752, 10224039, 12628346, 16000004 and 2 more]; NME1 [PMID 10224039, 12628346]; NME1-NME2 [PMID 10224039, 12628346]; NME2 [PMID 10224039, 12628346]; NME3 [PMID 10224039, 12628346]; NME4 [PMID 10224039, 12628346]; NME5 [PMID 10224039, 12628346]; NME6 [PMID 10224039, 12628346]; NME7 [PMID 10224039, 12628346]; PKLR [PMID 1896471, 2040271, 3126495, 10224039, 11960989, 12628346 and 5 more]; PKM [PMID 1896471, 2040271, 3126495, 10224039, 11960989, 12628346 and 5 more]; PYGB [PMID 2667896, 3346228, 10224039, 10949035, 12628346, 17662945]; PYGL [PMID 2667896, 3346228, 10224039, 10949035, 12628346, 17662945]; PYGM [PMID 2667896, 3346228, 10224039, 10949035, 12628346, 17662945]; RRM1 [PMID 10224039, 12628346, 14729598]; RRM2 [PMID 10224039, 12628346, 14729598]; SGPL1 [PMID 1459, 8132483, 10224039, 12628346, 14598172, 18406340]; SLC25A4 [PMID 2648994, 5840415, 5857365, 9587671, 10224039, 11809823 and 4 more]; TMEM54 [PMID 10224039, 12628346].
TCIRG1 controls consumption of ATP(4-) [PMID 10224039, 12628346, 17662945]; water [PMID 10224039, 12628346, 17662945].
TCIRG1 controls production of ADP [PMID 10224039, 12628346]; hydrogenphosphate [PMID 10224039, 12628346, 17662945]; proton [PMID 10224039, 12628346].
TCIRG1 is in a complex with ATP6V0B [PMID 14681455, 32001091, 33065002]; ATP6V0C [PMID 14681455, 32001091, 33065002]; ATP6V0D1; ATP6V0D2; ATP6V0E1; ATP6V1A [PMID 14681455, 32001091, 33065002]; ATP6V1B2; ATP6V1C2; ATP6V1D [PMID 14681455, 32001091, 33065002]; ATP6V1E1; ATP6V1F [PMID 14681455, 32001091, 33065002]; ATP6V1G1; ATP6V1H [PMID 14681455, 32001091, 33065002].